# SSTR2
Organism: Homo sapiens
Protein name: Somatostatin receptor type 2

Receptors in cell-cell communication lists:
- SHANK1 (SH3 and multiple ankyrin repeat domains protein 1): listed by Baccin 2019 (via LIANA), OmniPath ligrecextra; most lists have ligand and receptor the other way round; PMID 11087996, 10551867